MNXR113783: apyrase

Reaction: NDP + H2O = Nucleoside 5'-phosphate + phosphate
Not balanced or not checked.
EC numbers: 3.6.1.5 (apyrase)

The same reaction in each source database:
- KEGG R10442: NDP + H2O <=> Nucleoside 5'-phosphate + Orthophosphate
